Cytochrome c oxidase subunit 2 (gene MT-CO2, UniProt P68530, BMDBP00003)

Organism: Bos taurus
Type: enzyme
EC: 7.1.1.9
General function: Energy production and conversion
Specific function: Cytochrome c oxidase is the component of the respiratory chain that catalyzes the reduction of oxygen to water. Subunits 1-3 form the functional core of the enzyme complex. Subunit 2 transfers the electrons from cytochrome c via its binuclear copper A center to the bimetallic center of the catalytic subunit 1.

Associated metabolites
Copper; Heme